A KEGG ortholog group

Functional classification
* KEGG Orthology (KO) > Brite Hierarchies > Protein families: signaling and cellular processes > Exosome
* KEGG Orthology (KO) > Brite Hierarchies > RNA family > Non-coding RNAs
* Exosome > Exosomal RNA > Exosomal RNA of ovarian cancer cells
* Non-coding RNAs > Other eukaryotic RNA > Micro RNA

Name of this ortholog: microRNA 595
KEGG ortholog K17158
Symbol: MIR595

Genes in model organisms
* Homo sapiens (human): MIR595

References
* Qiang L et al. Expression of miR-126 and miR-508-5p in endothelial progenitor cells is associated with the prognosis of chronic heart failure patients. Int J Cardiol 168:2082-8 (2013) doi:10.1016/j.ijcard.2013.01.160
* Zhou QH et al. Mir-595 is a significant indicator of poor patient prognosis in epithelial ovarian cancer. Eur Rev Med Pharmacol Sci 21:4278-4282 (2017)
